Network of differential gene and galactose-related metabolite pathways
Integrative metabolome and transcriptome of different tree size reveal wood formation in Corymbia citriodora. Chubiao Wang, et al. BMC Genomics. 2026;27(NA). PMC13312704, F6

Network of differential gene and galactose-related metabolite pathways. The red font indicates metabolites detected by the metabolome. The green letters represent enzymes and their corresponding gene. GLAM: aldose 1-epimerase; GOLS: inositol 3-alpha-galactosyltransferase; RFS: raffinose synthase; EG: endoglucanase; BG: beta-glucosidase; TPP: trehalose 6-phosoatase; GLA: alpha-galactosidase; INV: beta-fructofuranosidase; SUS: sucrose synthase; TPS: trehalose 6-phosphate synthase
